CYP7A1: pathway-derived functional interactions
Reactome functional interaction network. Organism: Homo sapiens.

- CYP7A1 is acted on by [expression control] SP1.
- CYP7A1 is inhibited by (-) [inhibition] NCOA1, NCOA2, NR1H4, RXRA.